The Fe2+-Transporting Octapeptide, SGYGYGYG (SGYGYGYG) Family (TC 1.D.323)
============================================================

Transporter Classification Database family. Class 1: Channels/Pores; subclass 1.D: Non-Ribosomally Synthesized Channels.

The Fe2+-Transporting Octapeptide, SGYGYGYG (SGYGYGYG) Family A ferrous ion-transport capacity of a multifunctional octapeptide from Camellia oleifera globulin has been reported (Li et al. 2025). It is not known if it functions by a channel or carrier mechanism. It has the sequence SGYGYGYG. It has ferrous ion chelating (8.67 mg/g) and hydroxyl radical quenching abilities (93.06%). The intestinal stability and transmembrane absorption of ferrous ions were improved by SGYGYGYG-ferrous chelate, though SGYGYGYG had poor gastrointestinal stability. Thus, SGYGYGYG may be exploited as ingredients of hypotensive, antioxidant, and iron supplementary agents. Another octapeptide that can transport Fe2+ is PVDFAGFY. Ferrous ions were primarily chelated by γ-hydroxyl, carboxyl, and/or amino groups of PVDFAGFY via ionic forces (Jin et al. 2025). The activity of PVDFAGFY was not altered by iron chelation.